Organism: Escherichia coli K-12 MG1655
Source: RegulonDB 14.5
Location: 2726069-2731157, reverse strand
Promoter sequences: the transcription start is the capital letter

Genes in order:
1. rrsG (b2591): 16S ribosomal RNA
2. gltW (b2590): tRNA-Glu(UUC)
3. rrlG (b2589): 23S ribosomal RNA
4. rrfG (b2588): 5S ribosomal RNA

Transcription units:
- rrsG, gltW, rrlG, rrfG, from promoter rrsGp1 (sigma70), start -291 from rrsG, sequence cgataaagtttttatatttttcgcttgtcaggccggaataactccctataatgcgccaccActgacacggaacaacggcaa; activated by NhaR-Na+, Fis; repressed by ppGpp, DksA, DksA-ppGpp. Weak evidence, PMID 12504278, 14526030, 15568992, 15686546, 15590778, 2434021, 8531889, 7517053, 35552441.
- rrsG, gltW, rrlG, rrfG, from promoter rrsGp2 (sigma70), start -175 from rrsG, sequence ctcaacagagaaaagcaaagaaatgcttgactctgtagcgggaaggcgtattatgcacacCccgcgccgctgagaaaaagc; activated by NhaR-Na+. Weak evidence, PMID 12504278, 14526030, 15568992, 15686546, 15590778, 2434021, 8531889, 7517053, 35552441.
- rrfG, from promoter rrfGp. Unrated evidence.
- rrsG, gltW, rrlG, rrfG, from promoter rrsGp (sigma32), start -291 from rrsG, sequence cgataaagtttttatatttttcgcttgtcaggccggaataactccctataatgcgccaccActgacacggaacaacggcaa; activated by Fis; repressed by DksA-ppGpp, DksA, ppGpp, H-NS, Lrp-L-leucine. Weak evidence, PMID 12504278, 14526030, 15568992, 15686546, 15590778, 2434021, 8531889, 7517053, 35552441.

Operon: rrsG-gltW-rrlG-rrfG
